EC 2.7.1.29: glycerone kinase

Reaction catalysed:
- dihydroxyacetone + ATP = dihydroxyacetone phosphate + ADP + H(+)
Other names: dihydroxyacetone kinase
Class: Transferases (EC 2.-.-.-) > Transferring phosphorus-containing groups (EC 2.7.-.-) > Phosphotransferases with an alcohol group as acceptor (EC 2.7.1.-)
Rhea reactions: dihydroxyacetone + ATP = dihydroxyacetone phosphate + ADP + H(+) (RHEA:15773)
Cofactors recorded on its proteins: Mg(2+) (6), Mn(2+) (5), Co(2+) (5), Ca(2+) (1)
Pathways recorded on its proteins:
- Polyol metabolism; glycerol fermentation; glycerone phosphate from glycerol (oxidative route) (7)

Swiss-Prot proteins (13 in 11 organisms):
- Bos taurus (Bovine): TKFC (Q58DK4)
- Citrobacter freundii: dhaK (P45510)
- Dictyostelium discoideum (Social amoeba): dhak (Q55EE0)
- Homo sapiens (Human): TKFC (Q3LXA3)
- Komagataella pastoris (Yeast) (Pichia pastoris): DAK (O74192)
- Mus musculus (Mouse): Tkfc (Q8VC30)
- Pichia angusta (Yeast) (Hansenula polymorpha): DAK (O60017)
- Rattus norvegicus (Rat): Tkfc (Q4KLZ6)
- Saccharomyces cerevisiae (strain ATCC 204508 / S288c) (Baker's yeast): DAK1 (P54838), DAK2 (P43550)
- Schizosaccharomyces pombe (strain 972 / ATCC 24843) (Fission yeast): dak1 (O13902), dak2 (O74215)
- Sus scrofa (Pig): TKFC (F1RKQ4)
